Pathway: 5-phospho-alpha-D-ribose 1-diphosphate biosynthesis
Organism: Granulibacter bethesdensis (strain ATCC BAA-1260 / CGDNIH1)

Class: Metabolic intermediate biosynthesis

Sub-pathway: 5-phospho-alpha-D-ribose 1-diphosphate from D-ribose 5-phosphate (route I)
Step 1 of 1: Ribose-phosphate pyrophosphokinase, gene prs (GbCGDNIH1_2314), UniProt Q0BPP0, EC 2.7.6.1
  D-ribose 5-phosphate + ATP = 5-phospho-alpha-D-ribose 1-diphosphate + AMP + H(+) [RHEA:15609]
  Cofactors: Mg(2+)
  Location: Cytoplasm
  Evidence for the pathway: by sequence model
